Complex: GRP3-WAK1, immune response complex
Organism: Arabidopsis thaliana
Complex Portal accession: CPX-26783
Assembly: Heterodimer

Regulates resistance to necrotrophic pathogens. WAK1, the cell wall-associated receptor kinase, is induced upon pathogen challenge and it subsequently binds GRP3, to physically link the plasma membrane to the extracellular matrix. GRP3 binding modulates WAK1 signalling activity, and redox-dependent modifications of GRP3 and/or WAK1 are proposed to regulate defence-associated responses.

Properties: WAK1 interacts with the cysteine-rich C-terminal extracellular domain of GRP3.

Gene Ontology: transmembrane receptor protein kinase activity (GO:0019199); plasma membrane (GO:0005886); extracellular matrix (GO:0031012); defense response (GO:0006952)

Components:
1. WAK1 (Wall-associated receptor kinase 1, UniProt Q39191), 1 copy
2. GRP3 (Glycine-rich protein 3, UniProt Q9SL15), 1 copy

EC: 2.7.11.1
Rhea reactions: RHEA:17989, RHEA:46608
Evidence: physical interaction evidence used in manual assertion (ECO:0000353); intact:EBI-2320006
References: PMID 11335717, PMID 26748394, PMID 28125320